Pathway figure: Schematic diagram of lipid biosynthesis pathway in Schizochytrium sp
Paper: Metabolic engineering to enhance biosynthesis of both docosahexaenoic acid and odd-chain fatty acids in Schizochytrium sp. S31. Fangzhong Wang, et al. Biotechnol Biofuels. 2019;12:141. PMC6555965, F1
Automatic matches of the figure's words to Homo sapiens gene names (unchecked): MAL, CIT, FAS

Caption: Schematic diagram of lipid biosynthesis pathway in Schizochytrium sp. S31. G6P, glucose-6-phosphate; 6PG, 6-phospho gluconate; Ri5P, ribose 5-phosphate; X5P, xylulose 5-phosphate; PYR: pyruvate; Ac-CoA, acetyl-CoA; CIT, citrate; MAL, malate; ME, malic enzyme; ACC, acetyl-CoA carboxylase; FAS, fatty acid synthase; PKS, polyketide synthase; DHA, docosahexaenoic acid; NADPH, nicotinamide adenine dinucleotide phosphate
